Pathway figure: Huaier induces apoptosis by upregulating p53 expression
Paper: Research Progress on the Anti-Cancer Molecular Mechanisms of Huaier. Tongtong Qi, et al. Onco Targets Ther. 2020;13:12587-12599. PMC7737552, F1
Automatic matches of the figure's words to Homo sapiens gene names (unchecked): PTEN, MTDH, PDK1, GSK3B, MTOR, CTNNB1, EZH2

Caption: Huaier induces apoptosis by upregulating p53 expression. Huaier shows direct or indirect effects on increasing the ratio of Bax to Bcl-2 by activating p38 MAPK signaling pathway, decreasing the expression of MTDH, inhibiting PI3K/AKT signaling pathway to promote the release of cytochrome c. It is found to activate caspase cascade reaction, cleave downstream target PARP to induce apoptosis. Huaier may reduce the inactivation of caspase-9 by inhibiting the phosphorylation of AKT to strengthen apoptosis. Huaier can regulate miR-26b-5p/EZH2 signaling pathway to induce apoptosis, and regulate AKT/mTOR pathway and AKT/GSK3β pathway to induce autophagy and inhibit tumor migration.
